E3 ubiquitin-protein ligase CCNB1IP1 (gene CCNB1IP1, UniProt Q9NPC3, HMDBP09301, locus 14q11.2); also called Cyclin-B1-interacting protein 1, Human enhancer of invasion 10

Organism: Homo sapiens
Type: enzyme
EC: 2.3.2.27
Location: Nucleus; Chromosome
General function: Involved in ligase activity
Specific function: E3 ubiquitin-protein ligase. Modulates cyclin B levels and participates in the regulation of cell cycle progression through the G2 phase. Overexpression causes delayed entry into mitosis

Associated metabolites:
Adenosine monophosphate; Pyrophosphate; Adenosine triphosphate; Phosphate

References:
PMID 14702039, PMID 15489334, PMID 17974005, PMID 12612082